Organism: Homo sapiens
Cofactors: 8 Zinc
EC: 4.2.1.24

Reactions catalysed
5-Aminolevulinic acid => Porphobilinogen + 2 Water

Function
Catalyzes an early step in the biosynthesis of tetrapyrroles. Binds two molecules of 5-aminolevulinate per subunit, each at a distinct site, and catalyzes their condensation to form porphobilinogen.

Enzyme or complex: Delta-aminolevulinic acid dehydratase (ALAD, UniProt P13716)